OptFlux repository model iAL1006: genome-scale metabolic model of an organism that the file does not name

The model has 1632 reactions, 1235 metabolites and 1006 genes. Metabolites by compartment: cytosol 728, mitochondria 242, extracellular 160, peroxisome 105.

Subsystems (reactions, genes):
- Exchange reactions: 156, 0
- Fatty acid transfer reactions: 116, 9
- Transport, plasma membrane: 114, 42
- Transport, mitochondrial membrane: 79, 10
- Purine metabolism: 73, 44
- Phenylalanine, tyrosine and tryptophan biosynthesis: 48, 63
- Pyrimidine metabolism: 44, 28
- Transport, peroxisomal membrane: 38, 6
- Fatty acid elongation in cytosol (even): 37, 10
- Mitochondrial beta oxidation (even): 36, 14
- Transport, plasma membrane (non-carrier mediated): 33, 0
- Starch and sucrose metabolism: 32, 77
- Sphingolipid metabolism: 32, 11
- Arginine and proline metabolism: 30, 27
- Aminoacyl-tRNA biosynthesis: 30, 36
- Tricarboxylic acid cycle and glyoxylate/dicarboxylate metabolism: 29, 39
- Fatty acid elongation in cytosol (uneven): 29, 9
- Mitochondrial beta oxidation (uneven): 28, 13
- Glycolysis / Gluconeogenesis: 26, 42
- Glycerophospholipid metabolism: 26, 27
- Cysteine and methionine metabolism: 25, 36
- Folate biosynthesis: 24, 20
- Pyruvate metabolism: 24, 38
- Peroxisomal beta oxidation (even): 24, 9
- Glycine, serine and threonine metabolism: 23, 37
- Valine, leucine and isoleucine degradation: 21, 31
- Alanine, aspartate and glutamate metabolism: 20, 30
- Peroxisomal beta oxidation (uneven): 20, 9
- Penicillin biosynthesis: 20, 7
- Pentose phosphate pathway: 19, 26
- Amino sugar and nucleotide sugar metabolism: 19, 17
- Galactose metabolism: 18, 26
- Fructose and mannose metabolism: 17, 26
- Steroid biosynthesis: 17, 23
- Oxidative phosphorylation: 16, 44
- Pentose and glucuronate interconversions: 16, 23
- Transport, peroxisomal membrane (non-carrier mediated): 16, 0
- Porphyrin and chlorophyll metabolism: 16, 16
- Glycerolipid metabolism: 16, 27
- Formation of biomass: 14, 0
- Valine, leucine and isoleucine biosynthesis: 14, 17
- Terpenoid backbone biosynthesis: 11, 12
- Riboflavin metabolism: 10, 8
- Nicotinate and nicotinamide metabolism: 10, 10
- Biotin metabolism: 10, 6
- Sulfur metabolism: 10, 8
- Propanoate metabolism: 10, 10
- Lysine metabolism: 10, 10
- Histidine metabolism: 10, 9
- Inositol phosphate metabolism: 9, 11
- Ubiquinone and other terpenoid-quinone biosynthesis: 9, 4
- Vitamin B6 metabolism: 9, 5
- Transport, mitochondrial membrane (non-carrier mediated): 9, 0
- Pantothenate and CoA biosynthesis: 9, 12
- Glutathione metabolism: 8, 13
- Fatty acid biosynthesis: 8, 7
- Thiamine metabolism: 7, 7
- Nitrogen metabolism: 7, 10
- beta-Alanine metabolism: 7, 11
- Methane metabolism: 6, 6
- Phenylalanine metabolism: 6, 9
- Artificial reactions: 5, 0
- Exchange reactions (artificial): 5, 0
- Tryptophan metabolism: 3, 4
- Taurine and hypotaurine metabolism: 3, 6
- Butanoate metabolism: 2, 3
- Glutamate and glutamine metabolism: 2, 3
- Tyrosine metabolism: 2, 2

Biomass reaction biomass formation: 104 H2O_H2O [cytosol] + 0.0001 cofactors [cytosol] + 0.005 glycerides and free fatty acids [cytosol] + 0.04 amino acid pool [cytosol] + 0.01 deoxyribonucleic acids [cytosol] + 1e-05 other lipids [cytosol] + 0.08 ribonucleic acids [cytosol] + 0.035 phospholipids [extracellular] + 104 ATP_C10H16N5O13P3 [cytosol] + 0.01 sterol esters [cytosol] + 0.45 protein [cytosol] + 0.25 cellwall [cytosol] => 104 phosphate_H3O4P [cytosol] + biomass [cytosol] + 104 ADP_C10H15N5O10P2 [cytosol]